Regulator: IKZF3 (IKAROS family zinc finger 3)
Species: Homo sapiens
Database: CollecTRI2
Regulator class: DNA-binding transcription factor
Content: signed links from curated resources and from text mining of abstracts (ExTRI2); counts in brackets are statements of an increase or a decrease

Activated targets (20):
- IL10 (interleukin 10): ExTRI2 (5 up, 0 down); PMID 32321757, 24492460
- AKT1 (AKT serine/threonine kinase 1): ExTRI2; PMID 25608224
- LNPEP (leucyl and cystinyl aminopeptidase): SIGNOR (2 up, 0 down); PMID 15894523
- TWIST1 (twist family bHLH transcription factor 1): ExTRI2; PMID 30816208
- RC3H1 (ring finger and CCCH-type domains 1): ExTRI2; PMID 25062971
- CD244 (CD244 molecule): ExTRI2; PMID 31151137
- BCL2 (BCL2 apoptosis regulator): ExTRI2, NTNU Curated (8 up, 0 down); PMID 10369681, 34966541, 24399134, 21139082, 34261294
- IRF4 (interferon regulatory factor 4): ExTRI2 (2 up, 1 down); PMID 26430725, 36439455, 9209119
- LEF1 (lymphoid enhancer binding factor 1): ExTRI2; PMID 31151137
- BCL6 (BCL6 transcription repressor): ExTRI2 (2 up, 0 down); PMID 28848064
- IL5 (interleukin 5): ExTRI2; PMID 34349237
- MMP16 (matrix metallopeptidase 16): ExTRI2 (2 up, 0 down); PMID 30816208
- IFI27 (interferon alpha inducible protein 27): ExTRI2 (2 up, 0 down); PMID 20566697
- PRF1 (perforin 1): ExTRI2; PMID 31151137
- IRF8 (interferon regulatory factor 8): ExTRI2; PMID 31151137
- FOS (Fos proto-oncogene, AP-1 transcription factor subunit): ExTRI2; PMID 38182668
- MYC (MYC proto-oncogene, bHLH transcription factor): ExTRI2, NTNU Curated (6 up, 6 down); PMID 20566697, 37934799, 30696815, 26430725, 36929172, 9209119, 36439455, 29954751
- DCTN6 (dynactin subunit 6): ExTRI2; PMID 25524659
- IL6R (interleukin 6 receptor): ExTRI2; PMID 28848064
- NCR3 (natural cytotoxicity triggering receptor 3): ExTRI2; PMID 31151137

Repressed targets (17):
- CCND3 (cyclin D3): ExTRI2 (1 up, 3 down); PMID 20566697, 25524659, 24399134
- PTEN (phosphatase and tensin homolog): ExTRI2; PMID 25608224
- SKP2 (S-phase kinase associated protein 2): ExTRI2; PMID 25524659
- BCR (BCR activator of RhoGEF and GTPase): ExTRI2; PMID 17376390
- IGLL1 (immunoglobulin lambda like polypeptide 1): ExTRI2, NTNU Curated (0 up, 3 down); PMID 11387214, 17376390
- CD38 (CD38 molecule): ExTRI2 (0 up, 2 down); PMID 30228232
- PRDM1 (PR/SET domain 1): ExTRI2; PMID 28378641
- IKZF1 (IKAROS family zinc finger 1): ExTRI2; PMID 24399134, 31251838
- CR2 (complement C3d receptor 2): ExTRI2; PMID 11371362
- SPATA2 (spermatogenesis associated 2): ExTRI2; PMID 34349237
- IL2 (interleukin 2): ExTRI2, CytReg, NTNU Curated (2 up, 6 down); PMID 20676092, 22751139, 24328678, 22814344, 24292625
- PVR (PVR cell adhesion molecule): ExTRI2 (0 up, 2 down); PMID 26269456
- CRBN (cereblon): ExTRI2; PMID 32403132
- MICA (MHC class I polypeptide-related sequence A): ExTRI2 (0 up, 3 down); PMID 26269456, 34482362
- POLD3 (DNA polymerase delta 3, accessory subunit): ExTRI2; PMID 24823637
- VPREB1 (V-set pre-B cell surrogate light chain 1): ExTRI2; PMID 18974788
- BAX (BCL2 associated X, apoptosis regulator): ExTRI2; PMID 24399134

Targets with no sign in the literature, given a positive sign by the database's default rules (7):
- AICDA (activation induced cytidine deaminase): GEREDB; PMID 17523942
- ALOX5 (arachidonate 5-lipoxygenase): ExTRI2; PMID 17018618
- BCL2L1 (BCL2 like 1): ExTRI2; PMID 11714801
- CARS1 (cysteinyl-tRNA synthetase 1): ExTRI2; PMID 33333026
- CISH (cytokine inducible SH2 containing protein): ExTRI2; PMID 38216003
- NR1I3 (nuclear receptor subfamily 1 group I member 3): ExTRI2; PMID 34687790, 33333026
- SHC1 (SHC adaptor protein 1): ExTRI2; PMID 24823637
